Tmprss3 (MGI:MGI:2155445)
GO-CAM causal activity model. Organism: Mus musculus.

Annotated activities:
- Tmprss3 acts causally upstream of or within intracellular sodium ion homeostasis [sequence orthology: PMID 12393794]
- Tmprss3 has sodium channel regulator activity [sequence orthology: PMID 12393794]
Other statements:
- Tmprss3 (located in endoplasmic reticulum membrane) [sequence orthology: PMID 12393794]